Relations of Homo sapiens NR1H3 in Comparative Toxicogenomics Database, through Pathway Commons
Pathway Commons computed the links between genes from records about chemicals. Many just mean that two genes share a chemical or a treatment in the cited papers.

NR1H3 catalyses a step that precedes the step catalysed by APOA1 [PMID 20079722]; LDLR [PMID 12107554, 20079722].
NR1H3 changes the state of APOA1 [PMID 20079722]; CES1 [PMID 16282638, 20079722]; ELANE [PMID 20079722, 25920576]; SREBF1 [PMID 20079722, 30140005].
NR1H3 controls expression of ABCA1 [PMID 10858438, 12359143, 12595494, 19710929, 23732298]; ACACA [PMID 30003287]; ACLY [PMID 30003287]; CETP [PMID 10683381, 12798933, 16024916, 20494359, 25914138, 26984517]; CYP3A4 [PMID 23732298]; CYP7B1; ELOVL6 [PMID 30003287]; FASN [PMID 7567999, 9630215, 11790787, 12923232, 17522048, 17684114 and 2 more]; NR1H2 [PMID 31932555]; PPARA [PMID 19201410]; SCD [PMID 7909540, 10400691, 11090131, 11414710, 14967823, 16943421 and 5 more]; SREBF1 [PMID 7759101, 8402897, 9062340, 9630215, 11090130, 11090131 and 10 more]; SULT2A1 [PMID 23352501].
NR1H3 controls production of lipid [PMID 20079722].
NR1H3 has its expression controlled by ADORA2A [PMID 23041272]; HECTD4 [PMID 35713687]; IFNG; IL1B; INS [PMID 25932594]; NR1H2; PPARA [PMID 12595494]; PPARG [PMID 12595494, 15037193, 16197558, 19797938, 31778932]; TNF.
NR1H3 has its state changed by CYP1A2 [PMID 12814970, 23352501]; CYP1B1 [PMID 15479032, 23352501]; CYP27A1 [PMID 8078928, 9215552, 9660774, 11089551, 14622972]; FADS1 [PMID 12970175, 19576517]; FLG [PMID 24380925, 27551952]; LPL [PMID 12970175, 18435438]; PARP1 [PMID 27026705]; SLC22A6 [PMID 21244849, 23352501]; TNF [PMID 12970175, 17823444].
NR1H3 is affected by (+)-pinoresinol [PMID 31610126]; 1-naphthyl isothiocyanate [PMID 27344345]; 17beta-estradiol [PMID 31614463]; 2,3,7,8-tetrachlorodibenzodioxine [PMID 18796159, 19684285, 33387578, 34747641]; 2,6-di-tert-butyl-4-methylphenol [PMID 17070507]; 2-methyl-6-(phenylethynyl)pyridine [PMID 31981724]; 22-Hydroxycholesterol [PMID 15381068, 16888799, 21268089, 28034800]; 25-hydroxycholesterol [PMID 9603267, 27052460]; 3beta-hydroxycholest-5-en-26-oic acid [PMID 11089551]; 4,4'-sulfonyldiphenol [PMID 31778932]; 5-aza-2'-deoxycytidine [PMID 23300844]; 9-cis-retinoic acid [PMID 16888799, 21268089]; GW 3965 [PMID 17449538, 23732298, 27598782, 31932555, 32123961]; GW 501516 [PMID 19201410]; Glucose [PMID 23647015]; L-ascorbic acid [PMID 25932594]; Muraglitazar [PMID 24534255]; NAD [PMID 27026705]; Niacin [PMID 15037193, 17395297, 17963637, 19797938]; Nicotine [PMID 30036686]; Nicotinic acid [PMID 15037193, 17395297, 17963637, 19797938]; Octicizer [PMID 31724879]; Resveratrol [PMID 16901463, 23041272, 23651738]; Rosiglitazone [PMID 15314095, 15381068, 19452630, 22240665, 24534255, 24848799 and 3 more]; SB 203580 [PMID 19883121].
NR1H3 is affected by Tesaglitazar [PMID 24534255]; U0126 [PMID 19883121]; Zinc deficiency [PMID 18316168]; aflatoxin B1 [PMID 20106945, 27153756]; all-trans-retinoic acid [PMID 16054129]; allopurinol [PMID 23647015]; anthra[1,9-cd]pyrazol-6(2H)-one [PMID 19883121]; atazanavir sulfate [PMID 33819548]; atrazine [PMID 22378314]; benzo[a]pyrene [PMID 20064835, 22228805, 27901495, 32234424]; beta-naphthoflavone [PMID 32858204]; bexarotene [PMID 25932594, 32123961]; bezafibrate [PMID 12595494, 19124612, 19201410, 30090361]; bisphenol A [PMID 14967926, 21932408, 29933238, 31011801, 31778932, 32763284 and 2 more]; bortezomib [PMID 20977926]; bosentan [PMID 29761207]; caffeine [PMID 35688186]; chenodeoxycholic acid [PMID 33819548]; cholesterol [PMID 27703007]; ciglitazone [PMID 16197558]; cisplatin [PMID 23300844]; copper(II) sulfate [PMID 19549813]; curcumin [PMID 16713233]; cycloheximide [PMID 19684285]; cyclosporin A [PMID 20106945, 25562108, 32253466, 33819548].
NR1H3 is affected by deoxycholic acid [PMID 33819548]; dexamethasone [PMID 19022236, 20032058, 25047013, 25932594]; doxorubicin [PMID 29803840]; emodin [PMID 26972667]; ethanol [PMID 23273579, 35713687]; etoposide [PMID 25914138]; fenofibrate [PMID 19201410, 24534255, 25949234]; gemfibrozil [PMID 19201410]; genistein [PMID 23352501]; glycerol 2-phosphate [PMID 25932594]; glycochenodeoxycholic acid [PMID 33819548]; glycocholic acid [PMID 33819548]; glycodeoxycholic acid [PMID 33819548]; hydralazine [PMID 17183730]; ketoconazole [PMID 16819505]; lansoprazole [PMID 20060385]; loliolide [PMID 31610126]; methylmercury chloride [PMID 28001369]; mono(2-ethylhexyl) phthalate [PMID 23118965, 27551952]; monosodium L-glutamate [PMID 31981724]; nefazodone [PMID 33819548]; nickel atom [PMID 24768652, 25583101]; oleic acid [PMID 24534255]; oleoyl ethanolamide [PMID 34756920]; ozone [PMID 27703007].
NR1H3 is affected by paracetamol [PMID 33819548]; paxilline [PMID 32123961]; perfluorooctane-1-sulfonic acid [PMID 21705711, 32253466]; perfluorooctanoic acid [PMID 17681415, 32253466]; pesticide [PMID 20143881]; phorbol 13-acetate 12-myristate [PMID 31011801]; pioglitazone [PMID 15381068, 19201410]; pirinixic acid [PMID 12595494]; platycodin D [PMID 27743553]; prostaglandin J2 [PMID 12595494]; quercetin [PMID 23647015]; sirolimus [PMID 17016853]; temozolomide [PMID 31758290]; teniposide [PMID 25914138]; tetramethylpyrazine [PMID 28034800]; tributylstannane [PMID 23428407, 24848799, 25932594, 28011154]; triphenyl phosphate [PMID 31724879]; troglitazone [PMID 24534255]; valproic acid [PMID 17183730, 25979313, 29501571]; vecuronium bromide [PMID 30036686]; zearalenone [PMID 32119988].
NR1H3 is in a complex with NCOA1; NCOA2; NR1H2; SREBF1; SULT2A1.